Relations of Homo sapiens CLASP2 in PhosphoSitePlus, through Pathway Commons

CLASP2 has its phosphorylation controlled by CDK1 [PMID 18669648, 19276368, 19351860, 19638411, 19690332, 20068231 and 26 more]; CDK5 [PMID 19638411, 21983960, 22467876]; GSK3B [PMID 19638411, 20363803, 20686112, 21406692, 21712546, 21983960 and 10 more]; PLK1 [PMID 19276368, 19690332, 21712546, 22251793, 23045552, 23749302 and 2 more].
CLASP2 has its state changed by CDK1 [PMID 18669648, 19276368, 19351860, 19638411, 19690332, 20068231 and 28 more].